Acadl (MGI:MGI:87866)
GO-CAM causal activity model. Organism: Mus musculus.

Annotated activities:
- Acadl acts causally upstream of or within fatty acid catabolic process [mutant phenotype: PMID 21151927]
- Acadl acts causally upstream of or within response to cold [mutant phenotype: PMID 21151927]
Other statements:
- Acadl (located in mitochondrion (part of brain)) [high throughput direct assay: PMID 14651853]
- Acadl (located in mitochondrion (part of heart)) [high throughput direct assay: PMID 14651853]
- Acadl (located in mitochondrion (part of liver)) [high throughput direct assay: PMID 14651853]
- Acadl (located in mitochondrion (part of metanephros)) [high throughput direct assay: PMID 14651853]
- Acadl (located in mitochondrion) [high throughput direct assay: PMID 18614015]